MFAP4 (Homo sapiens): relations recorded in Comparative Toxicogenomics Database
Pathway Commons computed the links between genes from records about chemicals. Many just mean that two genes share a chemical or a treatment in the cited papers.

MFAP4 has its expression controlled by INS [PMID 28628672].
MFAP4 is affected by 2,3,7,8-tetrachlorodibenzodioxine [PMID 15328365, 21296121, 23994337, 32109520, 33387578]; 3-isobutyl-1-methyl-7H-xanthine [PMID 28628672]; Dasatinib [PMID 20579391]; N-methyl-4-phenylpyridinium [PMID 24810058]; Silver [PMID 24974767]; all-trans-retinoic acid [PMID 23724009, 33167477]; aristolochic acid A [PMID 33212167]; atrazine [PMID 22378314]; benzo[a]pyrene [PMID 27901495]; bisphenol A [PMID 25181051, 25912373, 28628672, 29275510, 30816183, 30951980 and 2 more]; bisphenol F [PMID 28628672]; cadmium atom [PMID 35301059]; calcitriol [PMID 26485663]; cisplatin [PMID 27392435]; cytarabine [PMID 21198554]; dexamethasone [PMID 28628672]; doxorubicin [PMID 29803840, 30031762]; hydroquinone O-beta-D-glucopyranoside [PMID 17103032]; indometacin [PMID 28628672]; isotretinoin [PMID 20436886]; kojic acid [PMID 16595896]; methotrexate [PMID 17400583]; nickel atom [PMID 25583101]; perfluorooctanoic acid [PMID 36326898]; progesterone [PMID 21540246].
MFAP4 is affected by sarin [PMID 19522546]; silicon dioxide [PMID 25895662]; sodium arsenite [PMID 21925251]; sulforaphane [PMID 26833863]; sunitinib [PMID 31533062]; temozolomide [PMID 31758290]; thapsigargin [PMID 22378314]; tungsten molecular entity [PMID 28666766]; tunicamycin [PMID 22378314]; valproic acid [PMID 19101580, 25979313, 29154799].